Relations of Homo sapiens IGKV1D-13 in Comparative Toxicogenomics Database, through Pathway Commons

IGKV1D-13 is affected by Zinc deficiency [PMID 18356318]; bisphenol A [PMID 29275510].